Candidate Homo sapiens genes, from OCR of the figure and alias matching: STAT3, WNT5B, WNT5A, WNT11, SRC, MTOR, CCNE1, CCND1, CDK4, FOS, JUN, BCL2, BCL2L1, CASP3

Caption: The signaling pathway of ROR1/2 in pediatric NB progression. The initiation of ROR1 signaling commences with the binding of a non-canonical WNT ligand, which triggers the formation of a complex involving either ROR1 and ROR2 or ROR1 and a FZD receptor. It triggers the phosphorylation of ROR1 by various kinases, inhibiting anti-apoptotic pathways and activating pathways such as MAPK/ERK, PI3K/AKT, and NF-κB. These pathways prompt cytoskeletal changes, enhance tumor cell migration, and promote gene expression linked to cell proliferation, survival, EMT, and therapy resistance. ROR1, Receptor tyrosine kinase-like orphan receptor 1; WNT, Wingless/Integrated; FZD, Frizzled receptors; RAS, Rat sarcoma; RAF, Rapidly Accelerated Fibrosarcoma; MEK, mitogen-activated extracellular signal-regulated kinase; ERK, extracellular signal-regulated kinases; mTOR: mammalian target of rapamycin; PI3K, phosphoinositide 3-kinase; Akt, Ak strain transforming; EMT, Epithelial-mesenchymal transitions; ASK1, Apoptosis signal-regulating kinase 1; MKK3/6, MAP kinase 3/6; STAT3, Signal transducer and activator of transcription 3.
Paper: Revolutionizing pediatric neuroblastoma treatment: unraveling new molecular targets for precision interventions. Min Zheng, et al. Front Cell Dev Biol. 2024;12:1353860. PMC11004261, F5
Pathway figure: Revolutionizing pediatric neuroblastoma treatment: unraveling new molecular targets for precision interventions
